(2S,3R,6S,9S)-(-)-protoillud-7-ene synthase
EC 4.2.3.160
Class: Lyases > Carbon-oxygen lyases > Acting on phosphates
Systematic name: (2E,6E)-farnesyl-diphosphate diphosphate-lyase [cyclizing, (2S,3R,6S,9S)-(-)-protoillud-7-ene-forming]
Also called: TPS6 (gene name)

Reaction:
(2E,6E)-farnesyl diphosphate = (2S,3R,6S,9S)-(-)-protoillud-7-ene + diphosphate

Reactions in KEGG:
trans,trans-Farnesyl diphosphate <=> (2S,3R,6S,9S)-(-)-Protoillud-7-ene + Diphosphate (R11825)

Substrates:
(2E,6E)-farnesyl diphosphate

Products:
(2S,3R,6S,9S)-(-)-protoillud-7-ene; diphosphate

Comment:
The enzyme has been described from the slime-mould Dictyostelium discoideum. It is specific for (2E,6E)-farnesyl diphosphate. While the major product is the sequiterpene (2S,3R,6S,9S)-(-)-protoillud-7-ene, traces of pentalenene are also formed.

Orthologs:
(2S,3R,6S,9S)-(-)-protoillud-7-ene synthase (TPS6, K23021)

History:
EC 4.2.3.160 created 2017

References:
Chen X et al. Terpene synthase genes in eukaryotes beyond plants and fungi: Occurrence in social amoebae. Proc Natl Acad Sci U S A 113:12132-12137 (2016) PMID:27790999
Rabe P et al. Terpene Cyclases from Social Amoebae. Angew Chem Int Ed Engl 55:15420-15423 (2016) PMID:27862766
